Reaction catalysed:
- alpha-L-rhamnosyl-(1->3)-alpha-D-galactosyl-1-diphospho-di-trans,octa-cis-undecaprenol + GDP-alpha-D-mannose = beta-D-Man-(1->4)-alpha-L-Rha-(1->3)-alpha-D-Gal-diphospho-di-trans,octa-cis-undecaprenol + GDP + H(+)
Rhea reactions: alpha-L-rhamnosyl-(1->3)-alpha-D-galactosyl-1-diphospho-di-trans,octa-cis-undecaprenol + GDP-alpha-D-mannose = beta-D-Man-(1->4)-alpha-L-Rha-(1->3)-alpha-D-Gal-diphospho-di-trans,octa-cis-undecaprenol + GDP + H(+) (RHEA:66960)

This is EC 2.4.1.383, GDP-Man:alpha-L-Rha-(1->3)-alpha-D-Gal-PP-Und beta-1,4-mannosyltransferase.
Class: Transferases (EC 2.-.-.-) > Glycosyltransferases (EC 2.4.-.-) > Hexosyltransferases (EC 2.4.1.-)
Comments:
- The enzyme participates in the biosynthesis of the O antigens produced by group E and D2 strains of the pathogenic bacterium Salmonella enterica.
